L-methionine biosynthesis via de novo pathway in Buchnera aphidicola subsp. Acyrthosiphon pisum (strain APS) (Acyrthosiphon pisum symbiotic bacterium)

Class: Amino-acid biosynthesis

Member: 5,10-methylenetetrahydrofolate reductase, gene metF (BU046), UniProt P57154, EC 1.5.1.54
  (6R)-5,10-methylene-5,6,7,8-tetrahydrofolate + NADH + H(+) => (6S)-5-methyl-5,6,7,8-tetrahydrofolate + NAD(+) [RHEA:19821]
  Cofactors: FAD
  Evidence for the pathway: by similarity

Sub-pathway: L-homoserine from L-aspartate
Step 1 of 3: Bifunctional aspartokinase/homoserine dehydrogenase, gene thrA (BU194), UniProt P57290, EC 2.7.2.4, 1.1.1.3
  L-aspartate 4-semialdehyde + NADPH + H(+) => L-homoserine + NADP(+) [RHEA:15761]
  L-aspartate 4-semialdehyde + NADH + H(+) => L-homoserine + NAD(+) [RHEA:15757]
  L-aspartate + ATP => 4-phospho-L-aspartate + ADP [RHEA:23776]
  Cofactors: a metal cation
  Function: Bifunctional aspartate kinase and homoserine dehydrogenase that catalyzes the first and the third steps toward the synthesis of lysine, methionine and threonine from aspartate.
  Evidence for the pathway: by similarity
Step 2 of 3: Aspartate-semialdehyde dehydrogenase, gene asd (BU448), UniProt P57523, EC 1.2.1.11
  L-aspartate 4-semialdehyde + phosphate + NADP(+) = 4-phospho-L-aspartate + NADPH + H(+) [RHEA:24284]
  Function: Catalyzes the NADPH-dependent formation of L-aspartate-semialdehyde (L-ASA) by the reductive dephosphorylation of L-aspartyl-4-phosphate.
  Evidence for the pathway: by sequence model
Step 3 of 3: Bifunctional aspartokinase/homoserine dehydrogenase, gene thrA (BU194), UniProt P57290, EC 2.7.2.4, 1.1.1.3
  L-aspartate 4-semialdehyde + NADPH + H(+) => L-homoserine + NADP(+) [RHEA:15761]
  L-aspartate 4-semialdehyde + NADH + H(+) => L-homoserine + NAD(+) [RHEA:15757]
  L-aspartate + ATP => 4-phospho-L-aspartate + ADP [RHEA:23776]
  Cofactors: a metal cation
  Evidence for the pathway: by similarity

Sub-pathway: L-methionine from L-homocysteine (MetE route)
Step 1 of 1: 5-methyltetrahydropteroyltriglutamate--homocysteine methyltransferase, gene metE (BU030), UniProt P57142, EC 2.1.1.14
  5-methyltetrahydropteroyltri-L-glutamate + L-homocysteine = tetrahydropteroyltri-L-glutamate + L-methionine [RHEA:21196]
  Cofactors: Zn(2+)
  Evidence for the pathway: by sequence model
